Organism: Pseudomonas aeruginosa PAO1
Location: Extracellular

Protein: probable coat protein A of bacteriophage Pf1 (PA0724); also called coaA